Itgb1
Organism: Mus musculus
Protein name: Integrin beta-1

Ligands in cell-cell communication lists:
Adam12 (Disintegrin and metalloproteinase domain-containing protein 12): listed by Cain 2020, CellTalkDB, ConnectomeDB2025, LIANA mouse consensus, NicheNet v1, OmniPath ligrecextra, Skelly 2018; inferred from the human pair; stimulation; PMID 10944520, 15242759
Adam15 (Disintegrin and metalloproteinase domain-containing protein 15): listed by Cain 2020, CellTalkDB, ConnectomeDB2025, LIANA mouse consensus, NicheNet v1, OmniPath ligrecextra, Skelly 2018; inferred from the human pair; stimulation; PMID 10944520, 9914169
Adam17 (Disintegrin and metalloproteinase domain-containing protein 17): listed by Cain 2020, CellTalkDB, ConnectomeDB2025, LIANA mouse consensus, NicheNet v1, OmniPath ligrecextra, Skelly 2018; stimulation; PMID 30455686, 27550917, 23888051, 14970227, 22413019
Adam2 (Disintegrin and metalloproteinase domain-containing protein 2): listed by Cain 2020, CellTalkDB, ConnectomeDB2025, LIANA mouse consensus, NicheNet v1, OmniPath ligrecextra, Skelly 2018; stimulation; PMID 9971748, 10518536, 9889149
Vegfc (Vascular endothelial growth factor C): listed by Cain 2020, CellTalkDB, ConnectomeDB2025, LIANA mouse consensus, OmniPath ligrecextra, Skelly 2018, Yuzwa 2016; inferred from the human pair; PMID 15590642
Adam9 (Disintegrin and metalloproteinase domain-containing protein 9): listed by Cain 2020, CellTalkDB, ConnectomeDB2025, LIANA mouse consensus, NicheNet v1, Skelly 2018; inferred from the human pair; PMID 15361064, 10825303
Angpt1 (Angiopoietin-1): listed by Baccin 2020, Cain 2020, ConnectomeDB2025, LIANA mouse consensus, OmniPath ligrecextra, Skelly 2018; secreted ligand; curators' verdict: correct; PMID 15690488, 15781448, 19379779, 11346644
Cd14 (Monocyte differentiation antigen CD14): listed by Cain 2020, CellTalkDB, ConnectomeDB2025, LIANA mouse consensus, OmniPath ligrecextra, Skelly 2018; inferred from the human pair; PMID 17274987
Chad (Chondroadherin): listed by Cain 2020, CellTalkDB, ConnectomeDB2025, NicheNet v1, OmniPath ligrecextra, Skelly 2018; inferred from the human pair; stimulation; PMID 24616121, 9281592
Col1a1 (Collagen alpha-1(I) chain): listed by Cain 2020, CellTalkDB, ConnectomeDB2025, NicheNet v1, OmniPath ligrecextra, Skelly 2018; inferred from the human pair; stimulation; PMID 9669995, 10464311, 31987794, 7688313, 7716514
Col4a1 (Collagen alpha-1(IV) chain): listed by Cain 2020, CellTalkDB, ConnectomeDB2025, NicheNet v1, OmniPath ligrecextra, Skelly 2018; inferred from the human pair; stimulation; PMID 9669995, 10381815, 8223488
Cxcl12 (Stromal cell-derived factor 1): listed by Cain 2020, CellTalkDB, ConnectomeDB2025, LIANA mouse consensus, OmniPath ligrecextra, Skelly 2018; inferred from the human pair; PMID 29301984, 18448868
Fbln1 (Fibulin-1): listed by Cain 2020, CellTalkDB, ConnectomeDB2025, LIANA mouse consensus, OmniPath ligrecextra, Skelly 2018; inferred from the human pair; PMID 2527614
Fbn1 (Fibrillin-1): listed by Cain 2020, ConnectomeDB2025, LIANA mouse consensus, NicheNet v1, OmniPath ligrecextra, Skelly 2018; inferred from the human pair; predicted; PMID 20686071, 18653538, 8617364
Fga (Fibrinogen alpha chain): listed by Cain 2020, CellTalkDB, LIANA mouse consensus, NicheNet v1, OmniPath ligrecextra, Skelly 2018; predicted; stimulation; PMID 15031111, 11011154, 7716514
Fn1 (Fibronectin): listed by Cain 2020, CellTalkDB, ConnectomeDB2025, NicheNet v1, OmniPath ligrecextra, Skelly 2018; inferred from the human pair; stimulation; PMID 25830530, 18599809, 26318455, 33962943, 36812915, 9842903, 8120056, 7688313, 1694173, 7626807, 22451694, 6284125, 9117344, 1532572, 10772816, 7681433, 19738201, 6325925, 26456826, 27033701, 11010812, 24658351, 25237190, 18480047, 17158881, 21985969, 17015452
Hspg2 (Basement membrane-specific heparan sulfate proteoglycan core protein): listed by Cain 2020, CellTalkDB, ConnectomeDB2025, LIANA mouse consensus, NicheNet v1, Skelly 2018; inferred from the human pair; predicted; PMID 9431988, 24509440
Icam4 (Intercellular adhesion molecule 4): listed by Cain 2020, ConnectomeDB2025, LIANA mouse consensus, NicheNet v1, OmniPath ligrecextra, Skelly 2018; inferred from the human pair; predicted; PMID 11435317, 16189514
Lama1 (Laminin subunit alpha-1): listed by Cain 2020, CellTalkDB, ConnectomeDB2025, NicheNet v1, OmniPath ligrecextra, Skelly 2018; inferred from the human pair; PMID 11278916, 16413178, 9688542, 10842354
Lama2 (Laminin subunit alpha-2): listed by Cain 2020, CellTalkDB, ConnectomeDB2025, NicheNet v1, OmniPath ligrecextra, Skelly 2018; inferred from the human pair; stimulation; PMID 11278916, 16413178
Lamb1 (Laminin subunit beta-1): listed by Cain 2020, CellTalkDB, ConnectomeDB2025, NicheNet v1, OmniPath ligrecextra, Skelly 2018; inferred from the human pair; stimulation; PMID 10842354, 10585296, 11278916, 16413178, 9624186, 15677332, 34188035
Npnt (Nephronectin): listed by Cain 2020, CellTalkDB, ConnectomeDB2025, NicheNet v1, OmniPath ligrecextra, Skelly 2018; stimulation; PMID 11470831
Plg (Plasminogen): listed by Cain 2020, ConnectomeDB2025, LIANA mouse consensus, NicheNet v1, OmniPath ligrecextra, Skelly 2018; inferred from the human pair; stimulation; PMID 15247268
Reln (Reelin): listed by Cain 2020, CellTalkDB, ConnectomeDB2025, NicheNet v1, OmniPath ligrecextra, Skelly 2018; inhibition; PMID 10939329, 10725376
Sema7a (Semaphorin-7A): listed by Cain 2020, CellTalkDB, ConnectomeDB2025, NicheNet v1, OmniPath ligrecextra, Skelly 2018; predicted; stimulation; PMID 27065336, 17377534, 7377534
Tgm2 (Protein-glutamine gamma-glutamyltransferase 2): listed by Baccin 2020, Cain 2020, ConnectomeDB2025, LIANA mouse consensus, OmniPath ligrecextra, Skelly 2018; inferred from the human pair; ecm ligand; curators' verdict: correct; PMID 10684262, 25215932
Tnc (Tenascin): listed by Cain 2020, CellTalkDB, ConnectomeDB2025, NicheNet v1, OmniPath ligrecextra, Skelly 2018; inferred from the human pair; stimulation; PMID 31195598, 26055518, 14715956, 29259017, 7693733, 9219848
Col1a2 (Collagen alpha-2(I) chain): listed by Cain 2020, CellTalkDB, ConnectomeDB2025, OmniPath ligrecextra, Skelly 2018; inferred from the human pair; stimulation; PMID 9669995, 10464311, 31987794, 9685391, 30632962
Col2a1 (Collagen alpha-1(II) chain): listed by Cain 2020, ConnectomeDB2025, NicheNet v1, OmniPath ligrecextra, Skelly 2018; inferred from the human pair; stimulation; PMID 30854241, 7520045, 9685391, 7688313
Col3a1 (Collagen alpha-1(III) chain): listed by Cain 2020, CellTalkDB, ConnectomeDB2025, OmniPath ligrecextra, Skelly 2018; inferred from the human pair; stimulation; PMID 9669995, 14970208
Col4a3 (Collagen alpha-3(IV) chain): listed by Cain 2020, CellTalkDB, ConnectomeDB2025, OmniPath ligrecextra, Skelly 2018; inferred from the human pair; PMID 9669995, 10381815, 12682293, 32196115
Col4a4 (Collagen alpha-4(IV) chain): listed by Cain 2020, CellTalkDB, ConnectomeDB2025, OmniPath ligrecextra, Skelly 2018; inferred from the human pair; stimulation; PMID 9669995, 10381815, 12123670, 32196115
F13a1 (Coagulation factor XIII A chain): listed by Cain 2020, ConnectomeDB2025, LIANA mouse consensus, OmniPath ligrecextra, Skelly 2018; inferred from the human pair; PMID 10816592
Lama4 (Laminin subunit alpha-4): listed by Cain 2020, CellTalkDB, ConnectomeDB2025, OmniPath ligrecextra, Skelly 2018; inferred from the human pair; stimulation; PMID 31677479, 10585296, 12454288, 32196115
Lamc2 (Laminin subunit gamma-2): listed by Cain 2020, CellTalkDB, ConnectomeDB2025, NicheNet v1, Skelly 2018; inferred from the human pair; PMID 10842354, 16413178, 9624186
Lgals3bp (Galectin-3-binding protein): listed by Cain 2020, CellTalkDB, ConnectomeDB2025, LIANA mouse consensus, Skelly 2018; inferred from the human pair; PMID 9501082
Matn1 (Matrilin-1): listed by Cain 2020, ConnectomeDB2025, LIANA mouse consensus, OmniPath ligrecextra, Skelly 2018; inferred from the human pair; PMID 10196235
Mdk (Midkine): listed by Cain 2020, CellTalkDB, ConnectomeDB2025, OmniPath ligrecextra, Skelly 2018; inferred from the human pair; PMID 21185956, 15466886, 32196115
Nid1 (Nidogen-1): listed by Cain 2020, ConnectomeDB2025, LIANA mouse consensus, OmniPath ligrecextra, Skelly 2018; inferred from the human pair; PMID 1527019, 32196115
Tgfb1 (Transforming growth factor beta-1 proprotein): listed by CellTalkDB, ConnectomeDB2025, LIANA mouse consensus, NicheNet v1, OmniPath ligrecextra; inferred from the human pair; predicted; PMID 12415008, 28117447, 25383667, 31955848, 25617764, 19115199, 31792290, 27033701, 22278742
Thbs1 (Thrombospondin-1): listed by Cain 2020, CellTalkDB, ConnectomeDB2025, NicheNet v1, Skelly 2018; inferred from the human pair; predicted; PMID 14699013, 11358957, 10196234, 12909644
Vcam1 (Vascular cell adhesion protein 1): listed by Cain 2020, CellTalkDB, ConnectomeDB2025, NicheNet v1, Skelly 2018; inferred from the human pair; PMID 30024857, 11751331, 1689216, 9235944
Vegfa (Vascular endothelial growth factor A, long form): listed by Cain 2020, ConnectomeDB2025, LIANA mouse consensus, Skelly 2018, Yuzwa 2016; inferred from the human pair; PMID 17363377
Vtn (Vitronectin): listed by Cain 2020, ConnectomeDB2025, NicheNet v1, OmniPath ligrecextra, Skelly 2018; inferred from the human pair; stimulation; PMID 7559467, 32196115, 7716514
Col11a1 (Collagen alpha-1(XI) chain): listed by Cain 2020, ConnectomeDB2025, OmniPath ligrecextra, Skelly 2018; inferred from the human pair; stimulation; PMID 36233024, 32196115
Col18a1 (Collagen alpha-1(XVIII) chain): listed by Cain 2020, ConnectomeDB2025, NicheNet v1, Skelly 2018; inferred from the human pair; PMID 12682293
Col4a5 (Collagen alpha-5(IV) chain): listed by Cain 2020, CellTalkDB, ConnectomeDB2025, Skelly 2018; inferred from the human pair; PMID 9669995, 10381815
Col4a6: listed by Cain 2020, CellTalkDB, ConnectomeDB2025, Skelly 2018; inferred from the human pair; PMID 9669995, 10381815, 12123670
Col5a1 (Collagen alpha-1(V) chain): listed by Cain 2020, ConnectomeDB2025, OmniPath ligrecextra, Skelly 2018; inferred from the human pair; stimulation; PMID 14970208, 32196115
Csf2 (Granulocyte-macrophage colony-stimulating factor): listed by Cain 2020, LIANA mouse consensus, OmniPath ligrecextra, Skelly 2018; PMID 32196115
Fgb (Fibrinogen beta chain): listed by Cain 2020, LIANA mouse consensus, OmniPath ligrecextra, Skelly 2018; PMID 15031111
Fgg (Fibrinogen gamma chain): listed by Cain 2020, LIANA mouse consensus, OmniPath ligrecextra, Skelly 2018; PMID 15031111
Lama5 (Laminin subunit alpha-5): listed by Cain 2020, ConnectomeDB2025, OmniPath ligrecextra, Skelly 2018; inferred from the human pair; stimulation; PMID 10194432, 16413178, 9624186, 15677332, 10842354, 32196115, 34188035
Lamb3 (Laminin subunit beta-3): listed by Cain 2020, ConnectomeDB2025, OmniPath ligrecextra, Skelly 2018; inferred from the human pair; stimulation; PMID 12123670, 16413178, 32196115
Lamc3 (Laminin subunit gamma-3): listed by Cain 2020, NicheNet v1, OmniPath ligrecextra, Skelly 2018; stimulation; PMID 32196115
Plau (Urokinase-type plasminogen activator): listed by Cain 2020, LIANA mouse consensus, OmniPath ligrecextra, Skelly 2018; PMID 32196115
Spp1 (Osteopontin): listed by CellTalkDB, ConnectomeDB2025, NicheNet v1, Skelly 2018; PMID 10593924, 16005200, 19417209, 35414038, 39721032, 7592829
Thbs2 (Thrombospondin-2): listed by Cain 2020, ConnectomeDB2025, OmniPath ligrecextra, Skelly 2018; inferred from the human pair; stimulation; PMID 12909644, 14699013, 15292271
Timp2 (Metalloproteinase inhibitor 2): listed by Cain 2020, ConnectomeDB2025, LIANA mouse consensus, Skelly 2018; inferred from the human pair; PMID 12887919, 16326706
Vcan (Versican core protein): listed by Cain 2020, ConnectomeDB2025, LIANA mouse consensus, Skelly 2018; inferred from the human pair; PMID 11805102
Agrn (Agrin): listed by ConnectomeDB2025, LIANA mouse consensus, NicheNet v1; inferred from the human pair; predicted; PMID 9367446
Angpt2 (Angiopoietin-2): listed by CellTalkDB, ConnectomeDB2025, NicheNet v1; inferred from the human pair; predicted; PMID 25237190, 19458194, 16424009, 25635707
Col5a2 (Collagen alpha-2(V) chain): listed by Cain 2020, OmniPath ligrecextra, Skelly 2018; stimulation; PMID 32196115
Col6a1 (Collagen alpha-1(VI) chain): listed by Cain 2020, OmniPath ligrecextra, Skelly 2018; stimulation; PMID 32196115
Col7a1 (Collagen alpha-1(VII) chain): listed by Cain 2020, OmniPath ligrecextra, Skelly 2018; PMID 32196115
Cx3cl1 (Fractalkine): listed by CellTalkDB, ConnectomeDB2025, NicheNet v1; inferred from the human pair; predicted; PMID 23125415
Dusp18 (Dual specificity protein phosphatase 18): listed by Cain 2020, NicheNet v1, OmniPath ligrecextra; stimulation; PMID 15677332, 10842354
Hgf (Hepatocyte growth factor): listed by CellTalkDB, LIANA mouse consensus, OmniPath ligrecextra; PMID 24844558, 32196115
Jam2 (Junctional adhesion molecule B): listed by CellTalkDB, ConnectomeDB2025, NicheNet v1; inferred from the human pair; PMID 29920328, 19740376, 12070135
Jam3 (Junctional adhesion molecule C): listed by CellTalkDB, LIANA mouse consensus, OmniPath ligrecextra; PMID 17099249, 32196115
Lamb2 (Laminin subunit beta-2): listed by ConnectomeDB2025, NicheNet v1, OmniPath ligrecextra; inferred from the human pair; predicted; stimulation; PMID 16413178, 32196115
Lamc1 (Laminin subunit gamma-1): listed by Cain 2020, ConnectomeDB2025, Skelly 2018; inferred from the human pair; PMID 10585296, 11278916, 16413178, 9624186
Lgals3 (Galectin-3): listed by CellTalkDB, ConnectomeDB2025, NicheNet v1; predicted; PMID 29549127, 9501082, 38793619
Tgfb3 (Transforming growth factor beta-3 proprotein): listed by ConnectomeDB2025, LIANA mouse consensus, NicheNet v1; inferred from the human pair; predicted; PMID 12415008
Vegfd (Vascular endothelial growth factor D): listed by ConnectomeDB2025, OmniPath ligrecextra, Yuzwa 2016; inferred from the human pair; PMID 15590642
Clec11a (C-type lectin domain family 11 member A): listed by ConnectomeDB2025, LIANA mouse consensus; inferred from the human pair; PMID 30632962
Col4a2 (Collagen alpha-2(IV) chain): listed by CellTalkDB, ConnectomeDB2025; inferred from the human pair; PMID 9669995, 10381815, 12123670
Col6a2 (Collagen alpha-2(VI) chain): listed by Cain 2020, Skelly 2018
Col6a3: listed by Cain 2020, Skelly 2018
Comp (Cartilage oligomeric matrix protein): listed by NicheNet v1, OmniPath ligrecextra; stimulation; PMID 32196115
L1cam (Neural cell adhesion molecule L1): listed by CellTalkDB, ConnectomeDB2025; inferred from the human pair; PMID 8557754, 12077189, 9396761
Lgals1 (Galectin-1): listed by ConnectomeDB2025, LIANA mouse consensus; inferred from the human pair; PMID 14550305
Lum (Lumican): listed by LIANA mouse consensus, OmniPath ligrecextra; PMID 32196115
Mfge8 (Lactadherin): listed by CellTalkDB, ConnectomeDB2025; PMID 27092791, 34041925
Mia (Melanoma-derived growth regulatory protein): listed by ConnectomeDB2025, LIANA mouse consensus; inferred from the human pair; PMID 16517605
Sgpp1 (Sphingosine-1-phosphate phosphatase 1): listed by Cain 2020, Yuzwa 2016
Spon2 (Spondin-2): listed by ConnectomeDB2025, LIANA mouse consensus; PMID 16917498, 29440144
Timp1 (Metalloproteinase inhibitor 1): listed by CellTalkDB, ConnectomeDB2025; inferred from the human pair; PMID 30121936, 16917503
Vwf (von Willebrand factor): listed by ConnectomeDB2025, LIANA mouse consensus; inferred from the human pair; PMID 10816592
A2ACT7: listed by OmniPath ligrecextra; PMID 32196115
Adam28 (Disintegrin and metalloproteinase domain-containing protein 28): listed by ConnectomeDB2025; inferred from the human pair; PMID 11724793
Aggf1 (Angiogenic factor with G patch and FHA domains 1): listed by ConnectomeDB2025; inferred from the human pair; PMID 34551592
Angptl2 (Angiopoietin-related protein 2): listed by ConnectomeDB2025; PMID 29074299
Angptl4 (Angiopoietin-related protein 4): listed by ConnectomeDB2025; inferred from the human pair; PMID 20952587
B1AVK5: listed by OmniPath ligrecextra; stimulation; PMID 32196115, 10381815
Ccn2 (CCN family member 2): listed by ConnectomeDB2025; inferred from the human pair; PMID 21771732
Ccn3 (CCN family member 3): listed by ConnectomeDB2025; inferred from the human pair; PMID 12695522
Ccn4 (CCN family member 4): listed by ConnectomeDB2025; PMID 29330021
Cd40lg (CD40 ligand): listed by ConnectomeDB2025; inferred from the human pair; PMID 22461623, 33571526
Cdh1 (Cadherin-1): listed by ConnectomeDB2025; inferred from the human pair; PMID 12392763
Cldn11 (Claudin-11): listed by NicheNet v1; predicted
Col11a2 (Collagen alpha-2(XI) chain): listed by ConnectomeDB2025; inferred from the human pair; PMID 36233024
Col13a1 (Collagen alpha-1(XIII) chain): listed by ConnectomeDB2025; inferred from the human pair; PMID 33306155
Col16a1 (Collagen alpha-1(XVI) chain): listed by OmniPath ligrecextra; PMID 32196115
Col8a1 (Collagen alpha-1(VIII) chain): listed by ConnectomeDB2025; inferred from the human pair; PMID 39732719
Col8a2 (Collagen alpha-2(VIII) chain): listed by ConnectomeDB2025; inferred from the human pair; PMID 39732719
Cspg4 (Chondroitin sulfate proteoglycan 4): listed by ConnectomeDB2025; inferred from the human pair; PMID 15181153
D3YWD1: listed by OmniPath ligrecextra; stimulation; PMID 32196115
D3Z4N2: listed by OmniPath ligrecextra; stimulation; PMID 16005200, 7592829, 10593924, 8910476, 7537271, 27033701
D3Z556: listed by OmniPath ligrecextra; stimulation; PMID 12682293
D3Z7D5: listed by OmniPath ligrecextra; stimulation; PMID 32196115
E0CZC0: listed by OmniPath ligrecextra; PMID 11805102
E9PZ16: listed by OmniPath ligrecextra; PMID 16713569, 9431988, 24509440
E9Q9Z9: listed by OmniPath ligrecextra; PMID 32196115
F8VQJ3: listed by OmniPath ligrecextra; stimulation; PMID 32196115, 34188035, 10585296
G3X995: listed by OmniPath ligrecextra; PMID 32196115
G5E874: listed by OmniPath ligrecextra; stimulation; PMID 10842354, 16413178
Hsp90b1 (Endoplasmin): listed by NicheNet v1; predicted
I7HJR1: listed by OmniPath ligrecextra; PMID 32196115
Icam5 (Intercellular adhesion molecule 5): listed by ConnectomeDB2025; PMID 23015592
Il1b (Interleukin-1 beta): listed by ConnectomeDB2025; inferred from the human pair; PMID 29030430
Itgb1bp1 (Integrin beta-1-binding protein 1): listed by CellTalkDB; PMID 17567669
Lama3 (Laminin subunit alpha-3): listed by ConnectomeDB2025; inferred from the human pair; PMID 12123670, 16413178, 2032285
Lgals8 (Galectin-8): listed by ConnectomeDB2025; inferred from the human pair; PMID 10852818
Ltb (Lymphotoxin-beta): listed by NicheNet v1; predicted
M0QWP1: listed by OmniPath ligrecextra; PMID 9367446
Mmp2 (72 kDa type IV collagenase): listed by CellTalkDB; PMID 24611815, 22349830
Mmp9 (Matrix metalloproteinase-9): listed by NicheNet v1; predicted
Ntn4 (Netrin-4): listed by ConnectomeDB2025; inferred from the human pair; PMID 21799154
Pla2g2a (Phospholipase A2, membrane associated): listed by ConnectomeDB2025; inferred from the human pair; PMID 18635536, 25398877
Plaur (Urokinase plasminogen activator surface receptor): listed by ConnectomeDB2025; inferred from the human pair; PMID 11053440
Plxna1 (Plexin-A1): listed by Yuzwa 2016
Postn (Periostin): listed by CellTalkDB; PMID 27234502
Psen1 (Presenilin-1): listed by NicheNet v1; predicted
Q3UPN1: listed by OmniPath ligrecextra; stimulation; PMID 22623428, 19057841, 11751331, 19738201, 12097820
Q63ZW6: listed by OmniPath ligrecextra; PMID 32196115, 10381815
Q6PI17: listed by OmniPath ligrecextra; PMID 16326706, 12887919
Q80YQ1: listed by OmniPath ligrecextra; stimulation; PMID 15292271, 10196234
Q91YU7: listed by OmniPath ligrecextra; PMID 32196115, 12415008
Svep1 (Sushi, von Willebrand factor type A, EGF and pentraxin domain-containing protein 1): listed by ConnectomeDB2025; inferred from the human pair; PMID 35802072
Thbs4 (Thrombospondin-4): listed by ConnectomeDB2025; inferred from the human pair; PMID 32567740
Thy1 (Thy-1 membrane glycoprotein): listed by ConnectomeDB2025; inferred from the human pair; PMID 25216363, 31672942
Tln1 (Talin-1): listed by CellTalkDB; PMID 20332112
Tnfsf13b (Tumor necrosis factor ligand superfamily member 13B): listed by NicheNet v1; predicted
Vegfb (Vascular endothelial growth factor B): listed by NicheNet v1; predicted